sodium arsenite (part 32 of 66)
Homo sapiens, Comparative Toxicogenomics Database, MeSH C017947

- [[sodium arsenite results in increased abundance of Arsenic] co-treated with [manganese chloride results in increased abundance of Manganese]] results in increased expression of MRM3 mRNA (PMID 39836092)
- [[sodium arsenite results in increased abundance of Arsenic] co-treated with [manganese chloride results in increased abundance of Manganese]] results in decreased expression of MRNIP mRNA (PMID 39836092)
- [sodium arsenite results in increased abundance of Arsenic] which results in decreased expression of MRNIP mRNA (PMID 39836092)
- [[sodium arsenite results in increased abundance of Arsenic] co-treated with [manganese chloride results in increased abundance of Manganese]] results in increased expression of MRPL12 mRNA (PMID 39836092)
- [sodium arsenite results in increased abundance of Arsenic] which results in increased expression of MRPL12 mRNA (PMID 39836092)
- [[sodium arsenite results in increased abundance of Arsenic] co-treated with [manganese chloride results in increased abundance of Manganese]] results in increased expression of MRPL15 mRNA (PMID 39836092)
- [sodium arsenite results in increased abundance of Arsenic] which results in increased expression of MRPL15 mRNA (PMID 39836092)
- sodium arsenite results in decreased expression of and affects the splicing of MRPL17 mRNA (PMID 25879800)
- [[sodium arsenite results in increased abundance of Arsenic] co-treated with [manganese chloride results in increased abundance of Manganese]] results in increased expression of MRPL2 mRNA (PMID 39836092)
- [sodium arsenite results in increased abundance of Arsenic] which results in increased expression of MRPL2 mRNA (PMID 39836092)
- [sodium arsenite co-treated with lead acetate] results in increased expression of MRPL21 protein (PMID 38072110)
- [[sodium arsenite results in increased abundance of Arsenic] co-treated with [manganese chloride results in increased abundance of Manganese]] results in increased expression of MRPL21 mRNA (PMID 39836092)
- [sodium arsenite results in increased abundance of Arsenic] which results in increased expression of MRPL21 mRNA (PMID 39836092)
- [[sodium arsenite results in increased abundance of Arsenic] co-treated with [manganese chloride results in increased abundance of Manganese]] results in increased expression of MRPL23 mRNA (PMID 39836092)
- [sodium arsenite co-treated with Tretinoin] results in decreased expression of MRPL24 protein (PMID 39571964)
- [sodium arsenite results in increased abundance of Arsenic] which results in decreased expression of MRPL24 mRNA (PMID 39836092)
- [sodium arsenite results in increased abundance of Arsenic] which results in increased expression of MRPL30 mRNA (PMID 39836092)
- [[sodium arsenite results in increased abundance of Arsenic] co-treated with [manganese chloride results in increased abundance of Manganese]] results in increased expression of MRPL32 mRNA (PMID 39836092)
- [sodium arsenite results in increased abundance of Arsenic] which results in increased expression of MRPL35 mRNA (PMID 39836092)
- [sodium arsenite results in increased abundance of Arsenic] which results in increased expression of MRPL38 mRNA (PMID 39836092)
- [[sodium arsenite results in increased abundance of Arsenic] co-treated with [manganese chloride results in increased abundance of Manganese]] results in increased expression of MRPL40 mRNA (PMID 39836092)
- [sodium arsenite results in increased abundance of Arsenic] which results in increased expression of MRPL40 mRNA (PMID 39836092)
- [sodium arsenite results in increased abundance of Arsenic] which results in increased expression of MRPL47 mRNA (PMID 39836092)
- [sodium arsenite co-treated with Tretinoin] results in decreased expression of MRPL50 protein (PMID 39571964)
- [sodium arsenite co-treated with Tretinoin] results in decreased expression of MRPL9 protein (PMID 39571964)
- [[sodium arsenite results in increased abundance of Arsenic] co-treated with [manganese chloride results in increased abundance of Manganese]] results in increased expression of MRPS11 mRNA (PMID 39836092)
- [sodium arsenite results in increased abundance of Arsenic] which results in increased expression of MRPS18C mRNA (PMID 39836092)
- [sodium arsenite results in increased abundance of Arsenic] which results in increased expression of MRPS23 mRNA (PMID 39836092)
- [sodium arsenite results in increased abundance of Arsenic] which results in increased expression of MRPS26 mRNA (PMID 39836092)
- [sodium arsenite co-treated with Tretinoin] results in decreased expression of MRPS30 protein (PMID 39571964)
- [sodium arsenite results in increased abundance of Arsenic] which results in increased expression of MRPS33 mRNA (PMID 39836092)
- [[sodium arsenite results in increased abundance of Arsenic] co-treated with [manganese chloride results in increased abundance of Manganese]] results in increased expression of MRPS35 mRNA (PMID 39836092)
- [sodium arsenite results in increased abundance of Arsenic] which results in increased expression of MRPS35 mRNA (PMID 39836092)
- [[sodium arsenite results in increased abundance of Arsenic] co-treated with [manganese chloride results in increased abundance of Manganese]] results in increased expression of MRPS5 mRNA (PMID 39836092)
- [sodium arsenite results in increased abundance of Arsenic] which results in increased expression of MRPS5 mRNA (PMID 39836092)
- [[sodium arsenite results in increased abundance of Arsenic] co-treated with [manganese chloride results in increased abundance of Manganese]] results in increased expression of MRPS9 mRNA (PMID 39836092)
- [[sodium arsenite results in increased abundance of Arsenic] co-treated with [manganese chloride results in increased abundance of Manganese]] results in increased expression of MRS2 mRNA (PMID 39836092)
- [[sodium arsenite results in increased abundance of Arsenic] co-treated with [manganese chloride results in increased abundance of Manganese]] results in increased expression of MRTO4 mRNA (PMID 39836092)
- [sodium arsenite results in increased abundance of Arsenic] which results in increased expression of MRTO4 mRNA (PMID 39836092)
- [[sodium arsenite results in increased abundance of Arsenic] co-treated with [manganese chloride results in increased abundance of Manganese]] results in increased expression of MSANTD3 mRNA (PMID 39836092)
- [sodium arsenite results in increased abundance of Arsenic] which results in increased expression of MSANTD3 mRNA (PMID 39836092)
- [sodium arsenite results in increased abundance of Arsenic] which results in increased expression of MSANTD3-TMEFF1 mRNA (PMID 39836092)
- [sodium arsenite results in increased abundance of Arsenic] which results in increased expression of MSANTD4 mRNA (PMID 39836092)
- Acetylcysteine inhibits the reaction [sodium arsenite affects the expression of MSH2 protein] (PMID 28690196)
- [sodium arsenite co-treated with Cadmium Chloride co-treated with chromic oxide co-treated with chromous chloride co-treated with lead acetate] results in decreased expression of MSH2 mRNA (PMID 12634122)
- sodium arsenite inhibits the reaction [Cisplatin results in decreased expression of MSH2 protein] (PMID 21696631)
- [sodium arsenite results in increased abundance of Arsenic] which results in decreased expression of MSH2 mRNA (PMID 39836092)
- sodium arsenite promotes the reaction [Estradiol results in decreased expression of MSH4 mRNA] (PMID 23804311)
- Acetylcysteine inhibits the reaction [sodium arsenite results in decreased expression of MSH6 protein] (PMID 28690196)
- [sodium arsenite co-treated with Estradiol] results in decreased expression of MSH6 mRNA (PMID 23804311)
- [[sodium arsenite results in increased abundance of Arsenic] co-treated with [manganese chloride results in increased abundance of Manganese]] results in decreased expression of MSI2 mRNA (PMID 39836092)
- [sodium arsenite results in increased abundance of Arsenic] which results in decreased expression of MSI2 mRNA (PMID 39836092)
- [[sodium arsenite results in increased abundance of Arsenic] co-treated with [manganese chloride results in increased abundance of Manganese]] results in decreased expression of MSMO1 mRNA (PMID 39836092)
- [sodium arsenite results in increased abundance of Arsenic] which results in decreased expression of MSMO1 mRNA (PMID 39836092)
- [[sodium arsenite results in increased abundance of Arsenic] co-treated with [manganese chloride results in increased abundance of Manganese]] results in increased expression of MSN mRNA (PMID 39836092)
- [sodium arsenite results in increased abundance of Arsenic] which results in increased expression of MSN mRNA (PMID 39836092)
- [sodium arsenite results in increased abundance of Arsenic] which results in increased expression of MSRB3 mRNA (PMID 39836092)
- monoisoamyl-2,3-dimercaptosuccinate inhibits the reaction [sodium arsenite results in decreased expression of MSX1 mRNA] (PMID 19615344)
- [sodium arsenite results in increased abundance of Arsenic] which results in increased expression of MSX2 mRNA (PMID 39836092)
- [Cadmium Chloride co-treated with sodium arsenite] results in increased expression of MT1A mRNA (PMID 26472158)
- [[sodium arsenite results in increased abundance of Arsenic] co-treated with [manganese chloride results in increased abundance of Manganese]] results in increased expression of MT1A mRNA (PMID 39836092)
- [sodium arsenite results in increased abundance of Arsenic] which results in increased expression of MT1A mRNA (PMID 39836092)
- [sodium arsenite co-treated with dimethylarsine analog co-treated with methylarsine analog] affects the expression of MT1E mRNA (PMID 25873331)
- [sodium arsenite co-treated with monomethylarsonic acid co-treated with Cacodylic Acid] affects the expression of MT1E mRNA (PMID 23192986)
- Acetylcysteine inhibits the reaction [[Cadmium Chloride co-treated with sodium arsenite] results in increased expression of MT1F mRNA] (PMID 29408318)
- [Cadmium Chloride co-treated with sodium arsenite] results in increased expression of MT1F mRNA (PMID 26472158, 29408318)
- [[sodium arsenite results in increased abundance of Arsenic] co-treated with [manganese chloride results in increased abundance of Manganese]] results in increased expression of MT1F mRNA (PMID 39836092)
- [sodium arsenite results in increased abundance of Arsenic] which results in increased expression of MT1F mRNA (PMID 39836092)
- Acetylcysteine inhibits the reaction [[Cadmium Chloride co-treated with sodium arsenite] results in increased expression of MT1G mRNA] (PMID 29408318)
- [Cadmium Chloride co-treated with sodium arsenite] results in increased expression of MT1G mRNA (PMID 26472158, 29408318)
- [[sodium arsenite results in increased abundance of Arsenic] co-treated with [manganese chloride results in increased abundance of Manganese]] results in increased expression of MT1G mRNA (PMID 39836092)
- [sodium arsenite results in increased abundance of Arsenic] which results in increased expression of MT1G mRNA (PMID 39836092)
- [[sodium arsenite results in increased abundance of Arsenic] co-treated with [manganese chloride results in increased abundance of Manganese]] results in increased expression of MT1L mRNA (PMID 39836092)
- [sodium arsenite results in increased abundance of Arsenic] which results in increased expression of MT1L mRNA (PMID 39836092)
- [[sodium arsenite results in increased abundance of Arsenic] co-treated with [manganese chloride results in increased abundance of Manganese]] results in increased expression of MT1M mRNA (PMID 39836092)
- [sodium arsenite results in increased abundance of Arsenic] which results in increased expression of MT1M mRNA (PMID 39836092)
- Acetylcysteine inhibits the reaction [[Cadmium Chloride co-treated with sodium arsenite] results in increased expression of MT1X mRNA] (PMID 29408318)
- [Cadmium Chloride co-treated with sodium arsenite] results in increased expression of MT1X mRNA (PMID 29408318)
- [sodium arsenite co-treated with Cadmium Chloride co-treated with chromic oxide co-treated with chromous chloride co-treated with lead acetate] results in increased expression of MT1X mRNA (PMID 12634122)
- [[sodium arsenite results in increased abundance of Arsenic] co-treated with [manganese chloride results in increased abundance of Manganese]] results in increased expression of MT1X mRNA (PMID 39836092)
- [sodium arsenite results in increased abundance of Arsenic] which results in increased expression of MT1X mRNA (PMID 39836092)
- [[sodium arsenite results in increased abundance of Arsenic] co-treated with [manganese chloride results in increased abundance of Manganese]] results in increased expression of MT2A mRNA (PMID 39836092)
- [sodium arsenite results in increased abundance of Arsenic] which results in increased expression of MT2A mRNA (PMID 39836092)
- [sodium arsenite co-treated with Cadmium Chloride co-treated with chromic oxide co-treated with chromous chloride co-treated with lead acetate] results in increased expression of MT3 mRNA (PMID 12634122)
- [sodium arsenite results in increased abundance of Arsenic] which results in decreased expression of MTA1 mRNA (PMID 39836092)
- [sodium arsenite results in increased abundance of Arsenic] which results in decreased expression of MTA2 mRNA (PMID 39836092)
- [sodium arsenite results in increased abundance of Arsenic] which results in decreased expression of MTA3 mRNA (PMID 39836092)
- [sodium arsenite results in increased abundance of Arsenic] which results in decreased expression of MTCL2 mRNA (PMID 39836092)
- [[sodium arsenite results in increased abundance of Arsenic] co-treated with [manganese chloride results in increased abundance of Manganese]] results in decreased expression of MTERF1 mRNA (PMID 39836092)
- [sodium arsenite results in increased abundance of Arsenic] which results in decreased expression of MTERF1 mRNA (PMID 39836092)
- [[sodium arsenite results in increased abundance of Arsenic] co-treated with [manganese chloride results in increased abundance of Manganese]] results in increased expression of MTF1 mRNA (PMID 39836092)
- [sodium arsenite results in increased abundance of Arsenic] which results in increased expression of MTF1 mRNA (PMID 39836092)
- [[sodium arsenite results in increased abundance of Arsenic] co-treated with [manganese chloride results in increased abundance of Manganese]] results in increased expression of MTFR1 mRNA (PMID 39836092)
- [[sodium arsenite results in increased abundance of Arsenic] co-treated with [manganese chloride results in increased abundance of Manganese]] results in decreased expression of MTFR1L mRNA (PMID 39836092)
- [sodium arsenite results in increased abundance of Arsenic] which results in decreased expression of MTFR1L mRNA (PMID 39836092)
- [[sodium arsenite results in increased abundance of Arsenic] co-treated with [manganese chloride results in increased abundance of Manganese]] results in decreased expression of MTG1 mRNA (PMID 39836092)
- [sodium arsenite results in increased abundance of Arsenic] which results in decreased expression of MTG1 mRNA (PMID 39836092)
- [[sodium arsenite results in increased abundance of Arsenic] co-treated with [manganese chloride results in increased abundance of Manganese]] results in increased expression of MTIF2 mRNA (PMID 39836092)
- [sodium arsenite results in increased abundance of Arsenic] which results in increased expression of MTIF2 mRNA (PMID 39836092)
- [[sodium arsenite results in increased abundance of Arsenic] co-treated with [manganese chloride results in increased abundance of Manganese]] results in increased expression of MTMR14 mRNA (PMID 39836092)
- [[Polystyrenes results in increased abundance of Microplastics] which co-treated with sodium arsenite] results in increased expression of MTMR7 mRNA (PMID 38100851)
- dorsomorphin inhibits the reaction [sodium arsenite results in decreased phosphorylation of MTOR protein] (PMID 38734222)
- Methylnitrosourea promotes the reaction [sodium arsenite results in increased phosphorylation of MTOR protein] (PMID 38977090)
- PTEN protein affects the reaction [sodium arsenite results in decreased expression of MTOR protein] (PMID 27107786)
- (R)-N-(furan-2-ylmethyl)-2-(2-methoxyphenyl)-2-(2-oxo-1,2-dihydroquinoline-6-sulfonamido)-N-(thiophen-2-ylmethyl)acetamide inhibits the reaction [sodium arsenite results in decreased phosphorylation of MTOR protein] (PMID 38734222)
- Sirolimus inhibits the reaction [[[sodium arsenite results in increased abundance of Arsenic] which co-treated with Benzo(a)pyrene] results in increased phosphorylation of MTOR protein] (PMID 32802178)
- Sirolimus inhibits the reaction [sodium arsenite results in increased phosphorylation of MTOR protein] (PMID 38574842)
- sodium arsenite affects the expression of and affects the phosphorylation of MTOR protein (PMID 30123091)
- [sodium arsenite co-treated with tetrandrine] affects the expression of and affects the phosphorylation of MTOR protein (PMID 30123091)
- sodium arsenite promotes the reaction [Methylnitrosourea results in increased phosphorylation of MTOR protein] (PMID 38977090)
- sodium arsenite promotes the reaction [Sirolimus results in decreased expression of MTOR protein] (PMID 28888487)
- [[sodium arsenite results in increased abundance of Arsenic] co-treated with [manganese chloride results in increased abundance of Manganese]] results in decreased expression of MTOR mRNA (PMID 39836092)
- [[sodium arsenite results in increased abundance of Arsenic] which co-treated with Benzo(a)pyrene] results in increased phosphorylation of MTOR protein (PMID 32802178)
- [sodium arsenite results in increased abundance of Arsenic] which results in decreased expression of MTOR mRNA (PMID 39836092)
- [sodium arsenite results in increased abundance of arsenite] which results in increased phosphorylation of MTOR protein (PMID 31781319)
- U 0126 inhibits the reaction [sodium arsenite results in decreased expression of MTOR protein] (PMID 27107786)
- Wortmannin inhibits the reaction [[[sodium arsenite results in increased abundance of Arsenic] which co-treated with Benzo(a)pyrene] results in increased phosphorylation of MTOR protein] (PMID 32802178)
- WZB117 inhibits the reaction [sodium arsenite results in increased phosphorylation of MTOR protein] (PMID 38977090)
- [[sodium arsenite results in increased abundance of Arsenic] co-treated with [manganese chloride results in increased abundance of Manganese]] results in increased expression of MTPAP mRNA (PMID 39836092)
- [sodium arsenite results in increased abundance of Arsenic] which results in increased expression of MTRF1 mRNA (PMID 39836092)
- [[sodium arsenite results in increased abundance of Arsenic] co-treated with [manganese chloride results in increased abundance of Manganese]] results in decreased expression of MTRNR2L6 mRNA (PMID 39836092)
- [[sodium arsenite results in increased abundance of Arsenic] co-treated with [manganese chloride results in increased abundance of Manganese]] results in increased expression of MTSS1 mRNA (PMID 39836092)
- [sodium arsenite results in increased abundance of Arsenic] which results in increased expression of MTSS1 mRNA (PMID 39836092)
- [[sodium arsenite results in increased abundance of Arsenic] co-treated with [manganese chloride results in increased abundance of Manganese]] results in increased expression of MTX1 mRNA (PMID 39836092)
- [sodium arsenite results in increased abundance of Arsenic] which results in increased expression of MTX1 mRNA (PMID 39836092)
- sodium arsenite results in decreased expression of and results in decreased secretion of MUC5AC protein (PMID 32201329)
- Tretinoin inhibits the reaction [sodium arsenite results in decreased expression of MUC5AC mRNA] (PMID 32201329)
- sodium arsenite results in decreased expression of and results in decreased secretion of MUC5B protein (PMID 32201329)
- Tretinoin inhibits the reaction [sodium arsenite results in decreased expression of MUC5B mRNA] (PMID 32201329)
- [sodium arsenite co-treated with Tretinoin] results in decreased expression of MVK protein (PMID 39571964)
- [[sodium arsenite results in increased abundance of Arsenic] co-treated with [manganese chloride results in increased abundance of Manganese]] results in decreased expression of MVK mRNA (PMID 39836092)
- [sodium arsenite results in increased abundance of Arsenic] which results in decreased expression of MVK mRNA (PMID 39836092)
- [[sodium arsenite results in increased abundance of Arsenic] co-treated with [manganese chloride results in increased abundance of Manganese]] results in increased expression of MXD1 mRNA (PMID 39836092)
- [sodium arsenite results in increased abundance of Arsenic] which results in increased expression of MXD1 mRNA (PMID 39836092)
- [[sodium arsenite results in increased abundance of Arsenic] co-treated with [manganese chloride results in increased abundance of Manganese]] results in increased expression of MXI1 mRNA (PMID 39836092)
- [sodium arsenite results in increased abundance of Arsenic] which results in increased expression of MXI1 mRNA (PMID 39836092)
- [sodium arsenite results in increased abundance of Arsenic] which results in increased expression of MYADM mRNA (PMID 39836092)
- [sodium arsenite results in increased abundance of arsenite] which results in decreased expression of MYB mRNA (PMID 38630284)
- [[sodium arsenite results in increased abundance of Arsenic] co-treated with [manganese chloride results in increased abundance of Manganese]] results in decreased expression of MYBL1 mRNA (PMID 39836092)
- [sodium arsenite results in increased abundance of Arsenic] which results in decreased expression of MYBL1 mRNA (PMID 39836092)
- pyrazolanthrone inhibits the reaction [sodium arsenite results in increased expression of MYC protein] (PMID 24675390)
- [sodium arsenite co-treated with monomethylarsonic acid co-treated with Cacodylic Acid] affects the expression of MYC mRNA (PMID 23192986)
- [sodium arsenite results in increased abundance of Arsenic] which results in increased expression of MYC mRNA (PMID 39818140)
- [sodium arsenite co-treated with Cadmium Chloride co-treated with chromic oxide co-treated with chromous chloride co-treated with lead acetate] results in decreased expression of MYCN mRNA (PMID 12634122)
- [[sodium arsenite results in increased abundance of Arsenic] co-treated with [manganese chloride results in increased abundance of Manganese]] results in increased expression of MYD88 mRNA (PMID 39836092)
- [sodium arsenite results in increased abundance of Arsenic] which results in increased expression of MYD88 mRNA (PMID 39836092)
- [[sodium arsenite results in increased abundance of Arsenic] co-treated with [manganese chloride results in increased abundance of Manganese]] results in increased expression of MYDGF mRNA (PMID 39836092)
- [sodium arsenite results in increased abundance of Arsenic] which results in increased expression of MYDGF mRNA (PMID 39836092)
- [sodium arsenite results in increased abundance of Arsenic] which results in increased expression of MYEF2 mRNA (PMID 39836092)
- [sodium arsenite results in increased abundance of Arsenic] which results in decreased expression of MYEOV mRNA (PMID 39836092)
- [[sodium arsenite results in increased abundance of Arsenic] co-treated with [manganese chloride results in increased abundance of Manganese]] results in decreased expression of MYH10 mRNA (PMID 39836092)
- [sodium arsenite results in increased abundance of Arsenic] which results in decreased expression of MYH10 mRNA (PMID 39836092)
- [[sodium arsenite results in increased abundance of Arsenic] co-treated with [manganese chloride results in increased abundance of Manganese]] results in decreased expression of MYLK mRNA (PMID 39836092)
- [sodium arsenite results in increased abundance of Arsenic] which results in decreased expression of MYLK mRNA (PMID 39836092)
- MYO5A protein affects the susceptibility to sodium arsenite (PMID 39387926)
- [[sodium arsenite results in increased abundance of Arsenic] co-treated with [manganese chloride results in increased abundance of Manganese]] results in decreased expression of MYO5C mRNA (PMID 39836092)
- [[sodium arsenite results in increased abundance of Arsenic] co-treated with [manganese chloride results in increased abundance of Manganese]] results in decreased expression of MYO9A mRNA (PMID 39836092)
- [sodium arsenite results in increased abundance of Arsenic] which results in decreased expression of MYO9A mRNA (PMID 39836092)
- [[sodium arsenite results in increased abundance of Arsenic] co-treated with [manganese chloride results in increased abundance of Manganese]] results in increased expression of MYOCD mRNA (PMID 39836092)
- [sodium arsenite results in increased abundance of Arsenic] which results in increased expression of MYOCD mRNA (PMID 39836092)
- [[sodium arsenite results in increased abundance of Arsenic] co-treated with [manganese chloride results in increased abundance of Manganese]] results in decreased expression of MYORG mRNA (PMID 39836092)
- [sodium arsenite results in increased abundance of Arsenic] which results in increased expression of MYPN mRNA (PMID 39836092)
- [sodium arsenite co-treated with Tretinoin] results in decreased expression of NAA10 protein (PMID 39571964)
- [sodium arsenite results in increased abundance of Arsenic] which results in decreased expression of NAA10 mRNA (PMID 39836092)
- sodium arsenite results in decreased expression of and results in increased activity of NAA15 protein (PMID 30528433)
- [sodium arsenite results in increased abundance of Arsenic] which results in increased expression of NAA30 mRNA (PMID 39836092)
- [[sodium arsenite results in increased abundance of Arsenic] co-treated with [manganese chloride results in increased abundance of Manganese]] results in decreased expression of NAA40 mRNA (PMID 39836092)
- [sodium arsenite results in increased abundance of Arsenic] which results in decreased expression of NAA40 mRNA (PMID 39836092)
- [sodium arsenite results in increased abundance of Arsenic] which results in increased expression of NAA50 mRNA (PMID 39836092)
- sodium arsenite results in decreased expression of and affects the splicing of NAA80 mRNA (PMID 25879800)
- [sodium arsenite results in increased abundance of arsenite] which results in decreased expression of NAA80 mRNA (PMID 38630284)
- [[sodium arsenite results in increased abundance of Arsenic] co-treated with [manganese chloride results in increased abundance of Manganese]] results in increased expression of NAAA mRNA (PMID 39836092)
- [sodium arsenite results in increased abundance of Arsenic] which results in increased expression of NAAA mRNA (PMID 39836092)
- [[sodium arsenite results in increased abundance of Arsenic] co-treated with [manganese chloride results in increased abundance of Manganese]] results in decreased expression of NAB1 mRNA (PMID 39836092)
- [[sodium arsenite results in increased abundance of Arsenic] co-treated with [manganese chloride results in increased abundance of Manganese]] results in increased expression of NABP1 mRNA (PMID 39836092)
- [sodium arsenite results in increased abundance of Arsenic] which results in increased expression of NABP1 mRNA (PMID 39836092)
- [sodium arsenite results in increased abundance of Arsenic] which results in decreased expression of NABP2 mRNA (PMID 39836092)
- [[sodium arsenite results in increased abundance of Arsenic] co-treated with [manganese chloride results in increased abundance of Manganese]] results in decreased expression of NADK mRNA (PMID 39836092)
- [sodium arsenite results in increased abundance of Arsenic] which results in decreased expression of NADK mRNA (PMID 39836092)
- [[sodium arsenite results in increased abundance of Arsenic] co-treated with [manganese chloride results in increased abundance of Manganese]] results in increased expression of NAF1 mRNA (PMID 39836092)
- [sodium arsenite results in increased abundance of Arsenic] which results in increased expression of NAF1 mRNA (PMID 39836092)
- [sodium arsenite results in increased abundance of Arsenic] which results in decreased expression of NAGA mRNA (PMID 39836092)
- [[sodium arsenite results in increased abundance of Arsenic] co-treated with [manganese chloride results in increased abundance of Manganese]] results in decreased expression of NAIP mRNA (PMID 39836092)
- [sodium arsenite results in increased abundance of Arsenic] which results in decreased expression of NAIP mRNA (PMID 39836092)
- [[sodium arsenite results in increased abundance of Arsenic] co-treated with [manganese chloride results in increased abundance of Manganese]] results in decreased expression of NALCN mRNA (PMID 39836092)
- [sodium arsenite results in increased abundance of Arsenic] which results in decreased expression of NALCN mRNA (PMID 39836092)
- [sodium arsenite results in increased abundance of Arsenic] which results in decreased expression of NALF1 mRNA (PMID 39836092)
- [[sodium arsenite results in increased abundance of Arsenic] co-treated with [manganese chloride results in increased abundance of Manganese]] results in increased expression of NAMPT mRNA (PMID 39836092)
- monoisoamyl-2,3-dimercaptosuccinate inhibits the reaction [sodium arsenite results in decreased expression of NANOG mRNA] (PMID 19615344)
- [sodium arsenite co-treated with Benzo(a)pyrene] results in increased expression of NANOG protein (PMID 37972769)
- [sodium arsenite results in increased abundance of Arsenic] which results in increased expression of NAPB mRNA (PMID 39836092)
- [[sodium arsenite results in increased abundance of Arsenic] co-treated with [manganese chloride results in increased abundance of Manganese]] results in increased expression of NARS1 mRNA (PMID 39836092)
- [sodium arsenite results in increased abundance of Arsenic] which results in increased expression of NARS1 mRNA (PMID 39836092)
